Organism: Homo sapiens
Assembly: Heterotrimer

Components:
1. FAD(3-) (CHEBI:57692), 1 copy
2. KDM1A (Lysine-specific histone demethylase 1A, UniProt O60341), 1 copy
3. HDAC1 (Histone deacetylase 1, UniProt Q13547), 1 copy
4. RCOR1 (REST corepressor 1, UniProt Q9UKL0), 1 copy

EC: 1.14.99.66, 3.5.1.98
Rhea reactions: RHEA:60244, RHEA:58196
PDB structures: 2iw5
EMDB maps: EMD-10627, EMD-10628, EMD-10629
Evidence: physical interaction evidence used in manual assertion (ECO:0000353); emdb:EMD-10626
References: PMID 32101746, PMID 16885027, PMID 16140033

Complex: CoREST transcriptional corepressor complex, RCOR1-HDAC1 variant
Complex Portal accession: CPX-8943
Also called: RCOR1-LST1-HDAC1 complex

Class I histone deacetylase complex unique in containing both histone demethylase and deacetylase enzymes, KDM1A and HDAC1/2 respectively. Acts as a transcriptional repressor, by acting as an epigenetic eraser removing methyl and acetyl groups from histone tails. This results in the loss of binding sites for regulatory reader proteins and causes chromatin compaction by restoring the positive charge on histone tails. Regulates neuronal differentiation gene expression and stem cell fate and development.

Properties: The RCOR protein serves as a scaffold for complex assembly. HDAC1/2 and KDM1A enzymes are sited at opposite ends of the RCOR molecule. However their enzymatic activities have been shown to be coupled and they mutually influence each other. The RCOR protein also acts to bind the complex to nucleosomal DNA.

Gene Ontology: FAD-dependent H3K4me/H3K4me3 demethylase activity (GO:0140682); transcription repressor complex (GO:0017053); histone H3K9 deacetylase activity (GO:0032129); negative regulation of DNA-templated transcription (GO:0045892)